Organism: Halorhodospira halophila (strain DSM 244 / SL1) (Ectothiorhodospira halophila (strain DSM 244 / SL1))

Sub-pathway: riboflavin from 2-hydroxy-3-oxobutyl phosphate and 5-amino-6-(D-ribitylamino)uracil
Step 1 of 2: 6,7-dimethyl-8-ribityllumazine synthase, gene ribH (Hhal_0897), UniProt A1WVG1, EC 2.5.1.78
  (2S)-2-hydroxy-3-oxobutyl phosphate + 5-amino-6-(D-ribitylamino)uracil = 6,7-dimethyl-8-(1-D-ribityl)lumazine + phosphate + 2 H2O + H(+) [RHEA:26152]
  Evidence for the pathway: by sequence model

Pathway: riboflavin biosynthesis (cofactor biosynthesis) in Halorhodospira halophila (strain DSM 244 / SL1) (Ectothiorhodospira halophila (strain DSM 244 / SL1)).
